Pathway figure: Metabolic pathway diagram for the main phenolic metabolites
Paper: Metabolomics Analysis of Phenolic Composition and Content in Five Pear Cultivars Leaves. Huijun Jiao, et al. Plants (Basel). 2024 Sep;13(17). PMC11396794, F6

Caption: The metabolic pathway diagram for the main phenolic metabolites. The content of phenolic metabolites is shown in heat maps based on the abundance in the metabolite profile. Blue indicates low expression and red indicates high expression. The main phenolic metabolites detected in this study are colored in blue and their corresponding metabolic pathways are colored in yellow. The metabolites in black represent that they were not detected
